# ERG-JUN-FOS DNA-protein complex

Organism: Homo sapiens
Source: CORUM
Purification: pull down; x-ray crystallography; electrophoretic mobility shift assay
Reference: PMID 11278640

The authors demonstrated that amino acids Arg(367) and Tyr(371) of the ETS domain, but not Asp374, play an important role in the recruitment of the Jun/Fos heterodimer by Erg. The authors propose that interdependent protein-protein and protein-DNA contacts regulate Erg-Jun/Fos-DNA complex assembly.

Subunits (3):
- ERG (ETS transcription factor ERG): Transcriptional regulator ERG
- JUN (Jun proto-oncogene, AP-1 transcription factor subunit): Transcription factor Jun
- FOS (Fos proto-oncogene, AP-1 transcription factor subunit): Protein c-Fos

Functions: DNA binding; nucleus; regulation of DNA-templated transcription; regulation of RNA biosynthetic process
